A mathematical model

Component membrane
  values: V = -80.5015 millivolt, R = 8314.5 millijoule per mole kelvin, T = 295 kelvin, F = 96487 coulomb per mole, Cm = 0.0001 microF, Diabetes = 0, stim_start = 0.1 second, stim_end = 10 second, stim_period = 1 second, stim_duration = 0.005 second, stim_amplitude = -0.6 nanoA
  i_Stim = {stim_amplitude if time >= stim_start and time <= stim_end and time - stim_start - floor((time - stim_start) / stim_period) * stim_period <= stim_duration; otherwise 0}
  d(V)/dtime = (-(i_Na + i_Ca_L + i_t + i_ss + i_f + i_K1 + i_B + i_NaK + i_NaCa + i_Ca_P + i_Stim)) / Cm
Component sodium_current
  values: g_Na = 1.064 microS
  E_Na = R * T / F * ln(Na_o / Na_i)
  i_Na = g_Na * m^3 * h * j * (V - E_Na)
Component sodium_current_m_gate
  values: m = 0.00416411
  m_infinity = 1 / (1 + exp((V + 45) / (-6.5)))
  tau_m = 0.00136 / (0.32 * (V + 47.13) / (1 - exp((-0.1) * (V + 47.13))) + 0.08 * exp((-V) / 11))
  d(m)/dtime = (m_infinity - m) / tau_m
Component sodium_current_h_gate
  values: h = 0.673561
  h_infinity = 1 / (1 + exp((V + 76.1) / 6.07))
  tau_h = {0.0004537 * (1 + exp((-(V + 10.66)) / 11.1)) if V >= -40; otherwise 0.00349 / (0.135 * exp((-(V + 80)) / 6.8) + 3.56 * exp(0.079 * V) + 310000 * exp(0.35 * V))}
  d(h)/dtime = (h_infinity - h) / tau_h
Component sodium_current_j_gate
  values: j = 0.672936
  j_infinity = 1 / (1 + exp((V + 76.1) / 6.07))
  tau_j = {0.01163 * (1 + exp((-0.1) * (V + 32))) / exp((-2.535e-07) * V) if V >= -40; otherwise 0.00349 / ((V + 37.78) / (1 + exp(0.311 * (V + 79.23))) * ((-127140) * exp(0.2444 * V) - 3.474e-05 * exp((-0.04391) * V)) + 0.1212 * exp((-0.01052) * V) / (1 + exp((-0.1378) * (V + 40.14))))}
  d(j)/dtime = (j_infinity - j) / tau_j
Component L_type_Ca_channel
  values: g_Ca_L_normal = 0.0341 microS, E_Ca_L = 65 millivolt
  g_Ca_L = {g_Ca_L_normal if Diabetes = 0; otherwise 0.76 * g_Ca_L_normal}
  i_Ca_L = g_Ca_L * d * ((0.9 + Ca_inact / 10) * f_11 + (0.1 - Ca_inact / 10) * f_12) * (V - E_Ca_L)
Component L_type_Ca_channel_d_gate
  values: d = 2.17108e-06
  d_infinity = 1 / (1 + exp((V + 15.3) / (-5)))
  tau_d = 0.00305 * exp((-0.0045) * (V + 7)^2) + 0.00105 * exp((-0.002) * (V - 18)^2) + 0.00025
  d(d)/dtime = (d_infinity - d) / tau_d
Component L_type_Ca_channel_f_11_gate
  values: f_11 = 0.999953
  f_11_infinity = 1 / (1 + exp((V + 26.7) / 5.4))
  tau_f_11 = {0.105 * exp(-((V + 45) / 12)^2) + 0.04 / (1 + exp((-V + 25) / 25)) + 0.015 / (1 + exp((V + 75) / 25)) + 0.0017 if Diabetes = 0; otherwise 0.9 * 0.105 * exp(-((V + 45) / 12)^2) + 0.04 / (1 + exp((-V + 25) / 25)) + 0.015 / (1 + exp((V + 75) / 25)) + 0.0017}
  d(f_11)/dtime = (f_11_infinity - f_11) / tau_f_11
Component L_type_Ca_channel_f_12_gate
  values: f_12 = 0.999953
  f_12_infinity = 1 / (1 + exp((V + 26.7) / 5.4))
  tau_f_12 = 0.041 * exp(-((V + 47) / 12)^2) + 0.08 / (1 + exp((V + 55) / (-5))) + 0.015 / (1 + exp((V + 75) / 25)) + 0.0017
  d(f_12)/dtime = (f_12_infinity - f_12) / tau_f_12
Component L_type_Ca_channel_Ca_inact_gate
  values: Ca_inact = 0.99131, tau_Ca_inact = 0.009 second
  Ca_inact_infinity = 1 / (1 + Ca_ss / 0.01)
  d(Ca_inact)/dtime = (Ca_inact_infinity - Ca_inact) / tau_Ca_inact
Component Ca_independent_transient_outward_K_current
  values: g_t_normal = 0.04375 microS
  g_t = {g_t_normal if Diabetes = 0; otherwise 0.68 * g_t_normal}
  b = {0.114 if Diabetes = 0; otherwise 0.31}
  a = 1 - b
  E_K = R * T / F * ln(K_o / K_i)
  i_t = g_t * r * (a * s + b * s_slow) * (V - E_K)
Component Ca_independent_transient_outward_K_current_r_gate
  values: r = 0.00219152
  r_infinity = 1 / (1 + exp((V + 10.6) / (-11.42)))
  tau_r = 1 / (45.16 * exp(0.03577 * (V + 50)) + 98.9 * exp((-0.1) * (V + 38)))
  d(r)/dtime = (r_infinity - r) / tau_r
Component Ca_independent_transient_outward_K_current_s_gate
  values: s = 0.984254
  s_infinity = 1 / (1 + exp((V + 45.3) / 6.8841))
  tau_s = 0.35 * exp(-((V + 70) / 15)^2) + 0.035
  d(s)/dtime = (s_infinity - s) / tau_s
Component Ca_independent_transient_outward_K_current_s_slow_gate
  values: s_slow = 0.64212
  s_slow_infinity = 1 / (1 + exp((V + 45.3) / 6.8841))
  tau_s_slow = 3.7 * exp(-((V + 70) / 30)^2) + 0.035
  d(s_slow)/dtime = (s_slow_infinity - s_slow) / tau_s_slow
Component steady_state_outward_K_current
  values: g_ss_normal = 0.0077 microS
  g_ss = {g_ss_normal if Diabetes = 0; otherwise 0.77 * g_ss_normal}
  i_ss = g_ss * r_ss * s_ss * (V - E_K)
Component steady_state_outward_K_current_r_ss_gate
  values: r_ss = 0.00290717
  r_ss_infinity = 1 / (1 + exp((V + 11.5) / (-11.82)))
  tau_r_ss = 10 / (45.16 * exp(0.03577 * (V + 50)) + 98.9 * exp((-0.1) * (V + 38)))
  d(r_ss)/dtime = (r_ss_infinity - r_ss) / tau_r_ss
Component steady_state_outward_K_current_s_ss_gate
  values: s_ss = 0.314277
  s_ss_infinity = 1 / (1 + exp((V + 87.5) / 10.3))
  tau_s_ss = 2.1
  d(s_ss)/dtime = (s_ss_infinity - s_ss) / tau_s_ss
Component inward_rectifier
  values: g_K1 = 0.024 microS
  i_K1 = (48 / (exp((V + 37) / 25) + exp((V + 37) / (-25))) + 10) * 0.0001 / (1 + exp((V - (E_K + 76.77)) / (-17))) + g_K1 * (V - (E_K + 1.73)) / ((1 + exp(1.613 * F * (V - (E_K + 1.73)) / (R * T))) * (1 + exp((K_o - 0.9988) / (-0.124))))
Component hyperpolarisation_activated_current
  values: g_f = 0.00145 microS, f_Na = 0.2
  f_K = 1 - f_Na
  i_f_Na = g_f * y * f_Na * (V - E_Na)
  i_f_K = g_f * y * f_K * (V - E_K)
  i_f = i_f_Na + i_f_K
Component hyperpolarisation_activated_current_y_gate
  values: y = 0.00357871
  y_infinity = 1 / (1 + exp((V + 138.6) / 10.48))
  tau_y = 1 / (0.11885 * exp((V + 80) / 28.37) + 0.5623 * exp((V + 80) / (-14.19)))
  d(y)/dtime = (y_infinity - y) / tau_y
Component background_currents
  values: g_B_Na_normal = 8.015e-05 microS, g_B_Ca_normal = 3.24e-05 microS, g_B_K = 0.000138 microS
  g_B_Ca = {g_B_Ca_normal if Diabetes = 0; otherwise 0.5 * g_B_Ca_normal}
  g_B_Na = {g_B_Na_normal if Diabetes = 0; otherwise 1.25 * g_B_Na_normal}
  E_Ca = 0.5 * R * T / F * ln(Ca_o / Ca_i)
  i_B_Na = g_B_Na * (V - E_Na)
  i_B_Ca = g_B_Ca * (V - E_Ca)
  i_B_K = g_B_K * (V - E_K)
  i_B = i_B_Na + i_B_Ca + i_B_K
Component sodium_potassium_pump
  values: i_NaK_max_normal = 0.08 nanoA, K_m_K = 1.5 millimolar, K_m_Na = 10 millimolar
  i_NaK_max = {i_NaK_max_normal if Diabetes = 0; otherwise 0.63 * i_NaK_max_normal}
  sigma = (exp(Na_o / 67.3) - 1) / 7
  i_NaK = i_NaK_max / (1 + 0.1245 * exp((-0.1) * V * F / (R * T)) + 0.0365 * sigma * exp((-V) * F / (R * T))) * K_o / (K_o + K_m_K) / (1 + (K_m_Na / Na_i)^1.5)
Component sarcolemmal_calcium_pump_current
  values: i_Ca_P_max = 0.004 nanoA
  i_Ca_P = i_Ca_P_max * Ca_i / (Ca_i + 0.0004)
Component Na_Ca_ion_exchanger_current
  values: K_NaCa = 9.984e-06 nanoA millimolar 4, d_NaCa = 0.0001 millimolar 4, gamma_NaCa = 0.5
  i_NaCa = K_NaCa * (Na_i^3 * Ca_o * exp(0.03743 * V * gamma_NaCa) - Na_o^3 * Ca_i * exp(0.03743 * V * (gamma_NaCa - 1))) / (1 + d_NaCa * (Ca_i * Na_o^3 + Ca_o * Na_i^3))
Component SR_Ca_release_channel
  values: v1 = 1800 per second, k_a_plus = 1.215e+13 per second, k_a_minus = 576 per second, k_b_plus = 4.05e+09 per second, k_b_minus = 1930 per second, k_c_plus = 100 per second, k_c_minus = 0.8 per second, P_O1 = 0.000432755, P_O2 = 6.06254e-10, P_C1 = 0.634823, P_C2 = 0.364747, n = 4, m = 3
  d(P_C1)/dtime = (-k_a_plus) * (Ca_ss / 1)^n * P_C1 + k_a_minus * P_O1
  d(P_O1)/dtime = k_a_plus * (Ca_ss / 1)^n * P_C1 - (k_a_minus * P_O1 + k_b_plus * (Ca_ss / 1)^m * P_O1 + k_c_plus * P_O1) + k_b_minus * P_O2 + k_c_minus * P_C2
  d(P_O2)/dtime = k_b_plus * (Ca_ss / 1)^m * P_O1 - k_b_minus * P_O2
  d(P_C2)/dtime = k_c_plus * P_O1 - k_c_minus * P_C2
  J_rel = v1 * (P_O1 + P_O2) * (Ca_JSR - Ca_ss)
Component SERCA2a_pump
  values: K_fb = 0.000168 millimolar, K_rb = 3.29 millimolar, Vmaxf_normal = 0.04 millimolar per second, Vmaxr = 0.9 millimolar per second, K_SR_normal = 1, N_fb = 1.2, N_rb = 1
  K_SR = {K_SR_normal if Diabetes = 0; otherwise 0.55 * K_SR_normal}
  Vmaxf = {Vmaxf_normal if Diabetes = 0; otherwise 0.8 * Vmaxf_normal}
  fb = (Ca_i / K_fb)^N_fb
  rb = (Ca_NSR / K_rb)^N_rb
  J_up = K_SR * (Vmaxf * fb - Vmaxr * rb) / (1 + fb + rb)
Component intracellular_and_SR_Ca_fluxes
  values: tau_tr = 0.0005747 second, tau_xfer = 0.0267 second, HTRPNCa = 0.13943 millimolar, LTRPNCa = 0.0051619 millimolar, HTRPN_tot = 0.14 millimolar, LTRPN_tot = 0.07 millimolar, k_htrpn_plus = 200000 per millimolar per second, k_htrpn_minus = 0.066 per second, k_ltrpn_plus = 40000 per millimolar per second, k_ltrpn_minus = 40 per second
  J_tr = (Ca_NSR - Ca_JSR) / tau_tr
  J_xfer = (Ca_ss - Ca_i) / tau_xfer
  J_HTRPNCa = k_htrpn_plus * Ca_i * (HTRPN_tot - HTRPNCa) - k_htrpn_minus * HTRPNCa
  d(HTRPNCa)/dtime = k_htrpn_plus * Ca_i * (HTRPN_tot - HTRPNCa) - k_htrpn_minus * HTRPNCa
  J_LTRPNCa = k_ltrpn_plus * Ca_i * (LTRPN_tot - LTRPNCa) - k_ltrpn_minus * LTRPNCa
  d(LTRPNCa)/dtime = k_ltrpn_plus * Ca_i * (LTRPN_tot - LTRPNCa) - k_ltrpn_minus * LTRPNCa
  J_trpn = J_HTRPNCa + J_LTRPNCa
Component intracellular_ion_concentrations
  values: Na_i = 10.7352 millimolar, Ca_i = 7.90135e-05 millimolar, K_i = 139.275 millimolar, Ca_ss = 8.73721e-05 millimolar, Ca_JSR = 0.0660795 millimolar, Ca_NSR = 0.0660074 millimolar, V_myo = 9.36e-06 micro litre, V_JSR = 5.6e-07 micro litre, V_NSR = 5.04e-06 micro litre, V_SS = 1.2e-08 micro litre, K_mCMDN = 0.00238 millimolar, K_mCSQN = 0.8 millimolar, K_mEGTA = 0.00015 millimolar, CMDN_tot = 0.05 millimolar, CSQN_tot = 15 millimolar, EGTA_tot = 10 millimolar
  beta_i = 1 / (1 + CMDN_tot * K_mCMDN / (K_mCMDN + Ca_i)^2 + EGTA_tot * K_mEGTA / (K_mEGTA + Ca_i)^2)
  beta_SS = 1 / (1 + CMDN_tot * K_mCMDN / (K_mCMDN + Ca_ss)^2)
  beta_JSR = 1 / (1 + CSQN_tot * K_mCSQN / (K_mCSQN + Ca_JSR)^2)
  d(Ca_i)/dtime = beta_i * (J_xfer - (J_up + J_trpn + (i_B_Ca - 2 * i_NaCa + i_Ca_P) / (2 * V_myo * F)))
  d(Na_i)/dtime = (-(i_Na + i_B_Na + i_NaCa * 3 + i_NaK * 3 + i_f_Na)) / (V_myo * F)
  d(K_i)/dtime = (-(i_ss + i_B_K + i_t + i_K1 + i_f_K + i_NaK * (-2))) / (V_myo * F)
  d(Ca_ss)/dtime = beta_SS * (J_rel * V_JSR / V_SS - J_xfer * V_myo / V_SS - i_Ca_L / (2 * V_SS * F))
  d(Ca_JSR)/dtime = beta_JSR * (J_tr - J_rel)
  d(Ca_NSR)/dtime = J_up * V_myo / V_NSR - J_tr * V_JSR / V_NSR
Component standard_ionic_concentrations
  values: Na_o = 140 millimolar, Ca_o = 1.2 millimolar, K_o = 5.4 millimolar

This is A model of electrophysiological alterations in rat ventricular myocytes in type-I diabetes (CellML model, repository ModelEngineering/ExplorerSB).

Publication: PMID 11720973, PMID 12547767

This cell model was developed by Penny Noble and represents the electrophysiological alterations in rat ventricular myocytes in type-I diabetes. It reads both in PCenv and COR and is able to produce action potentials under multiple stimuli.
This model is a mathematical representation of the diabetic phenotype by incorporating changes in the ionic mechanisms that are suggested by experimental data to underlie the altered electrophysiological characteristics in the short-term, type-I model of STZ-induced diabetes. The model is able to qualitatively simulate the prolongation of the APD in accordance with experimental results. It provides novel insights into the ionic basis for this changes in the action potential profile during diabetic conditions, and illustrates the complex, nonlinear relationship betweeh the APD and both intracellular Ca2+ homeostasis, and E-C coupling.
A mathematical model of the adult rat right ventricular (RV) cell was derived from the Pandit 2001 rat LV epicardial cell model, and used as the control model. Further modifications from the control model were made to represent the short-term, rype-I diabetic myocyte. A variable Diabetes is used to convert from the normal to diabetic model. The default value is 0 for normal and any other value (usually 1) for diabetes.
The complete original paper references are cited below:
A Mathematical Model of Action Potential Heterogeneity in Adult Rat Left Ventricular Myocytes, , Sandeep V. Pandit, Robert B. Clark, Wayne R. Giles and Semahat S. Demir, 2001, Biophysical Journal , 81, 3029-3051. (Original rat LV cell models Full text and PDF versions of the article are available for Journal Members on the Biophysical Journal website.) PubMed ID: 11720973
A Mathematical Model of the Electrophysiological Alterations in Rat Ventricular Myocytes in Type-I Diabetes, , Sandeep V. Pandit, Wayne R. Giles and Semahat S. Demir, 2003 Biophysical Journal , 84, 832 - 841. (Rat RV model Full text and PDF versions of the article are available for Journal Members on the Biophysical Journal website.) PubMed ID: 12547767